Organism: Homo sapiens
Source: HPMR, subclass

Members (27):
1. CD3G, KIR2DL1, KIR2DL2, KIR2DL3, KIR2DL4, KIR2DS1, KIR2DS2, KIR2DS3, KIR2DS4, KIR2DS5, KIR3DL1, KIR3DL2, KIR3DS1, KLRC1, KLRC2, KLRC3, KLRC4, KLRD1, KLRG1, KLRK1, NCR1, NCR2, NCR3, NECTIN1, NECTIN2, NECTIN3, NECTIN4

Category: Immune Cell Receptors